Acridines
Homo sapiens, Comparative Toxicogenomics Database, MeSH D000166

Acridines results in decreased activity of protein:
- CES1, CES2 (PMID 23123248)

Acridines analog results in increased activity of protein:
- CASP3 (PMID 15603970)

Acridines analog results in decreased activity of protein:
- CYP1A2 (PMID 16120190)

Acridines metabolite results in increased expression of protein:
- GADD45A (PMID 31051210)

Acridines results in increased expression of protein:
- GADD45A (PMID 31051210)

Interactions in context:
- Acridines binds to and results in increased activity of AHR protein (PMID 28186253)
- Acridines inhibits the reaction [Androgens results in increased activity of AR protein] (PMID 28377212)
- Acridines analog inhibits the reaction [CYP1A2 protein results in increased oxidation of vadimezan] (PMID 16120190)

Effects on cell and tissue processes:
- Acridines analog affects cell cycle, in HT29 Cells (PMID 16413635)
- Acridines metabolite results in increased micronucleus organization, in Lymphocytes, Cell Line (PMID 31051210)
- Acridines results in increased micronucleus organization, in Lymphocytes, Cell Line (PMID 31051210)
